Compound: 9beta-Pimara-7,15-diene-3beta-ol
KEGG compound C21825

## Properties
  Formula: C20H32O
  Exact mass: 288.2453
  Mol weight: 288.47

## Reactions
  9beta-Pimara-7,15-diene + [Reduced NADPH---hemoprotein reductase] + Oxygen <=> 9beta-Pimara-7,15-diene-3beta-ol + [Oxidized NADPH---hemoprotein reductase] + H2O (R11980, EC 1.14.14.68)

## Pathways
  Diterpenoid biosynthesis (map00904)
  Biosynthesis of secondary metabolites (map01110)
